Text mining of the figure suggests these Homo sapiens genes: SLC33A1, CASD1, ST8SIA1, B4GALNT1

Caption: Differential ganglioside metabolism pathways between MDA-MB-231 GD3S+ clone #4 and MDA-MB-231 breast cancer cells. Glycosyltransferase gene expression profile obtained by qPCR were mapped onto a subpart of the “Ganglio-sphingolipid metabolism” pathway from WikiPathways [,] based on the differential expression between two cell lines. In the squared nodes, colors vary from blue (≤ −2) to white (= 0) and red (≥ 2) to indicate the repression to the over-expression of the glycosyltransferase gene in MDA-MB-231 GD3S+ clone #4 compared to MDA-MB-231 cells (thick black arrows). Quantitative data concerning the relative amounts of gangliosides obtained by MALDI-QIT-TOF mass spectrometry were added to the pathway based on the comparison between MDA-MB-231 GD3S+ clone #4 and MDA-MB-231 cells. In the octagonal nodes, colors vary from green (≤ −8) to white (= 0) and fuchsia (≥ 8) to indicate a restraint to a rise of the amount of a given ganglioside based on the differences observed between the two cell lines. Grey color indicates the absence of any available quantitative data about the expression.
Paper: Profiling of O-acetylated Gangliosides Expressed in Neuroectoderm Derived Cells. Sumeyye Cavdarli, et al. Int J Mol Sci. 2020 Jan;21(1):370. PMC6981417, F7
Pathway figure: Differential ganglioside metabolism pathways between MDA-MB-231 GD3S+ clone #4 and MDA-MB-231 breast cancer cells
